Class A/1 (Rhodopsin-like receptors)
Signed pathway graph from Reactome. Organism: Homo sapiens.

- Cannabinoid receptor:2-AG is a complex of ChEBI:52365, Cannabinoid receptors
- Melatonin receptor:melatonin is a complex of Melatonin receptors, Melatonin
- PAF receptor:PAF is a complex of PTAFR, ChEBI:52390

Genes (1): PTAFR